Possible Homo sapiens genes, matched automatically to the figure's text: IL6, IL1B, TNF, CXCL8

Caption: A summary of the role that the severe acute respiratory syndrome coronavirus 2 (SARS-CoV-2) envelope (E) protein plays in the immunopathology of severe coronavirus disease 2019 (COVID-19) cases. The E protein can induce a cytokine storm through protein-protein interaction (PPI) with the host protein syntenin and is mediated by the last four residues of the E protein which constitute the PDZ-binding motif (PBM). This activates the p38 MAPK signaling pathway, triggering the release of inflammatory cytokines. The E protein can also stimulate the release of the inflammatory cytokine interleukin (IL)-1β through its ion-channel (IC) activity. It forms a viroporin that can channel calcium ions (Ca2+), which activates the NLRP3 inflammasome that produces IL-1β. The resulting cytokine storm is responsible for the immune-mediated pathology often seen in severe COVID-19 cases and give rise to complications such as pulmonary edema and the acute respiratory distress syndrome (ARDS).
Paper: Is There a Link Between the Pathogenic Human Coronavirus Envelope Protein and Immunopathology? A Review of the Literature. Dewald Schoeman, et al. Front Microbiol. 2020;11:2086. PMC7496634, FIGURE 2
Pathway figure: Summary of the role that the severe acute respiratory syndrome coronavirus 2 (SARS-CoV-2) envelope (E) protein plays in the immunopathology of severe coronavirus disease 2019 (COVID-19) cases
